Relations of Homo sapiens TLE5 in Comparative Toxicogenomics Database, through Pathway Commons
This database curates links between chemicals and genes. Its gene-to-gene pairs are inferred by rule, often only because both genes are linked to the same chemical, so the cited papers may not show a direct effect.

TLE5 has its expression controlled by NOG [PMID 27188386].
TLE5 has its state changed by ABCC1 [PMID 12018890, 23052202, 26598702]; AQP9 [PMID 15336539, 16968895, 19100828, 23563754, 25953102, 26598702]; CSF3 [PMID 22940758, 26598702]; SLC2A1 [PMID 17064664, 26598702].
TLE5 is affected by Arsenic [PMID 18414638]; Arsenic Trioxide [PMID 26598702]; FR900359 [PMID 37730182]; Resveratrol [PMID 23557933]; all-trans-retinoic acid [PMID 16054129]; benzo[a]pyrene [PMID 26238291]; butanal [PMID 26079696]; cobalt dichloride [PMID 19320972, 19376846]; dorsomorphin [PMID 27188386]; doxorubicin [PMID 29803840]; hydralazine [PMID 17183730]; hydrogen peroxide [PMID 21179406]; paracetamol [PMID 26690555]; phenobarbital [PMID 19159669]; potassium dichromate [PMID 23718831]; silicon dioxide [PMID 25895662]; tert-butyl hydroperoxide [PMID 15336504]; valproic acid [PMID 17183730, 17292431, 23179753, 24383497, 24935251, 25979313 and 4 more].